SCLT1: pathway-derived functional interactions
Reactome functional interaction network. Organism: Homo sapiens.

- SCLT1 acts on [catalysis] RAB8A.
- SCLT1 is acted on by [activation] SEPTIN2.
- SCLT1 is functionally linked, without direction, to [same complex, shared input] ACTR1A, AHI1, AKAP9, ALMS1, B9D1, B9D2, C2CD3, CC2D2A, CCP110, CDK1, CDK5RAP2, CEP131, CEP135, CEP152, CEP162, CEP164, CEP192, CEP250, CEP290, CEP41, CEP43, CEP57, CEP63, CEP70, CEP72, CEP76, CEP78, CEP83, CEP89, CEP97, CETN2, CKAP5, CLASP1, CNTRL, CPAP, CSNK1D, CSNK1E, DCTN1, DCTN2, DCTN3, DYNC1H1, DYNC1I2, DYNLL1, FBF1, HAUS1, HAUS2, HAUS3, HAUS4, HAUS5, HAUS6, HAUS7, HAUS8, HSP90AA1, IQCB1, KIF24, MAPRE1, MARK4, MKS1, NDE1, NEDD1, NEK2, NINL, NPHP1, NPHP4, ODF2, OFD1, PAFAH1B1, PCM1, PCNT, PLK1, PLK4, PPP2R1A, PRKACA, PRKAR2B, RAB11A, RAB3IP, RPGRIP1L, SDCCAG8, SFI1, SSNA1, TCTN1, TCTN2, TCTN3, TMEM216, TMEM67, TTBK2, TUBA1A, TUBA4A, TUBB, TUBB4A, TUBB4B, TUBG1, YWHAE, YWHAG.